# SufR regulon

Organism: Trichodesmium erythraeum IMS101
Source: RegPrecise 3
Regulator type: Transcription factor
Regulation mode: repressor
Size: 5 genes in 2 operons
Method: comparative genomics reconstruction; positions are relative to the first gene's start codon

Regulated operons:
Operon sufB-sufC-sufD-sufS
  Site: TTAAACAACAAATAAGTTGTTTAA at -62 (score 6)
  sufB (Tery_4355): Iron-sulfur assembly protein
  sufC (Tery_4356): Iron-sulfur assembly ATPase
  sufD (Tery_4357): Iron-sulfur assembly protein
  sufS (Tery_4358): Cysteine desulfurase (EC 2.8.1.7)
Operon sufR
  Site: TTAAACAACTTATTTGTTGTTTAA at -212 (score 6)
  sufR (Tery_4354): Iron-sulfur cluster biogenesis regulator SufR in Cyanobacteria

Biological process: Iron-sulfur cluster biogenesis
Effector: Iron-sulfur cluster redox state
Regulator family: [Other]
Regulator locus tag: Tery_4354
Regulog: SufR - Cyanobacteria
